Regulated entity: PPP2R5B
Type: protein
Organism: Homo sapiens
Identifier: Q15173
Protein name: Serine/threonine-protein phosphatase 2A 56 kDa regulatory subunit beta isoform

Curated causal relations that act on it:
- KLHL15 (Kelch-like protein 15) destabilizes PPP2R5B by binding.
  Evidence (PMID 23135275; Homo sapiens, HEK-293 cell): Here, we report that KLHL15-Cul3 specifically targets B'β to promote turnover of the PP2A subunit by ubiquitylation and proteasomal degradation. We mapped KLHL15 residues critical for homodimerization as well as interaction with Cul3 and B'β.
- Cullin 3-RBX1-Skp1 (complex: RBX1, SKP1, CUL3) destabilizes PPP2R5B by polyubiquitination.
  Evidence (PMID 23135275; Homo sapiens, HEK-293 cell): Here, we report that KLHL15-Cul3 specifically targets B'β to promote turnover of the PP2A subunit by ubiquitylation and proteasomal degradation. We mapped KLHL15 residues critical for homodimerization as well as interaction with Cul3 and B'β.